Organism: Citrobacter koseri (strain ATCC BAA-895 / CDC 4225-83 / SGSC4696)

Member: 7-cyano-7-deazaguanine synthase, gene queC (CKO_02716), UniProt A8AK09, EC 6.3.4.20
  7-carboxy-7-carbaguanine + NH4(+) + 2 ATP => 7-cyano-7-carbaguanine + 2 AMP + 2 diphosphate + 2 H(+) [RHEA:27982]
  7-carboxy-7-carbaguanine + ATP + H(+) => 7-carboxyadenylyl-7-carbaguanine + diphosphate [RHEA:85175]
  7-carboxyadenylyl-7-carbaguanine + NH4(+) => 7-amido-7-carbaguanine + AMP + 2 H(+) [RHEA:85179]
  7-amido-7-carbaguanine + ATP => 7-iminomethyladenylyl-7-carbaguanine + diphosphate [RHEA:85183]
  7-iminomethyladenylyl-7-carbaguanine => 7-cyano-7-carbaguanine + AMP + H(+) [RHEA:85187]
  Cofactors: Zn(2+)
  Function: Catalyzes the ATP-dependent conversion of 7-carboxy-7-deazaguanine (CDG) to 7-cyano-7-deazaguanine (preQ(0)).
  Evidence for the pathway: by sequence model

Pathway: 7-cyano-7-deazaguanine biosynthesis (purine metabolism) in Citrobacter koseri (strain ATCC BAA-895 / CDC 4225-83 / SGSC4696).
